MNXR181889: aldehyde dehydrogenase [NAD(P)+]

Reaction: NADP(+) (MNXM5) + levopimaradienal (MNXM734867) + H2O (WATER) = NADPH (MNXM738702) + all-cis-8,11,14,17-icosatetraenoic acid (MNXM8573)
Not balanced or not checked.
Compounds:
- NADP(+) (MNXM5; chebi:58349), C21H25N7O17P3, charge -3, SMILES NC(=O)C1=CC=C[N+]([C@@H]2O[C@H](COP(=O)([O-])OP(=O)([O-])OC[C@H]3O[C@@H](N4C=NC5=C4N=CN=C5N)[C@H](OP(=O)([O-])[O-])[C@@H]3O)[C@@H](O)[C@H]2O)=C1
- levopimaradienal (MNXM734867; metacycM:CPD-8707), C20H30O, charge 0, SMILES CC(C)C1=CC[C@H]2C(=C1)CCC1[C@]2(C)CCC[C@@]1(C)C=O
- H2O (WATER; mnx:WATER), H2O, charge 0, SMILES [H]O[H]
- NADPH (MNXM738702; chebi:57783), C21H26N7O17P3, charge -4, SMILES NC(=O)C1=CN([C@@H]2O[C@H](COP(=O)([O-])OP(=O)([O-])OC[C@H]3O[C@@H](N4C=NC5=C4N=CN=C5N)[C@H](OP(=O)([O-])[O-])[C@@H]3O)[C@@H](O)[C@H]2O)C=CC1
- all-cis-8,11,14,17-icosatetraenoic acid (MNXM8573; chebi:71488), C20H32O2, charge 0, SMILES CC/C=C\C/C=C\C/C=C\C/C=C\CCCCCCC(=O)O
EC numbers: 1.2.1.5 (aldehyde dehydrogenase [NAD(P)(+)])

The same reaction in each source database:
- ModelSEED rxn36578 (aldehyde dehydrogenase [NAD(P)+]; ALDEHYDE-DEHYDROGENASE-NADORNOP+-RXN.c.metaexp.CPD-8121_CPD-8707_NADP_NADPH; ALDH; aldehyde:NAD(P)+ oxidoreductase): H2O + NADP + levopimaradienal = NADPH + eicosatetraenoate
